# Gpbar1, G protein-coupled bile acid receptor 1 (Mus musculus)

Lipid-related gene in the LIPID MAPS Proteome Database (LMP004243). Gene ID 227289. UniProt Q14AA9.

Synonyms: BG37; GPCR; GPR131; M-BAR; TGR5
Map Location: 1 C3 1 38.53 cM
GO function: bile acid receptor activity (IEA); G-protein coupled receptor activity (ISO)
GO component: cytoplasm (IEA); integral component of membrane (IEA); plasma membrane (IEA)
Domains: GPCR, rhodopsin-like, 7TM; G protein-coupled receptor, rhodopsin-like